RHEA:18569: aryl-aldehyde oxidase

Enzyme classification: EC 1.2.3.9, aryl-aldehyde oxidase
Equation: an aromatic aldehyde + O2 + H2O = an aromatic carboxylate + H2O2 + H(+)
Left side:
- an aromatic aldehyde [arenecarbaldehyde]: CHEBI:33855; formula CHOR, charge 0; SMILES *C=O
- O2 [dioxygen]: CHEBI:15379; formula O2, charge 0; SMILES O=O
- H2O [water]: CHEBI:15377; formula H2O, charge 0; SMILES O
Right side:
- an aromatic carboxylate [aromatic carboxylate]: CHEBI:91007; formula CO2R, charge -1; SMILES *C(=O)[O-]
- H2O2 [hydrogen peroxide]: CHEBI:16240; formula H2O2, charge 0; SMILES OO
- H(+) [hydron]: CHEBI:15378; formula H, charge 1; SMILES [H+]
Reaction SMILES (left to right): *C([H])=O.O=O.[H]O[H]>>*C(=O)[O-].[H]OO[H].[H+]
Status: approved, chemically balanced.
Gene Ontology function: GO:0018488 aryl-aldehyde oxidase activity
Cross-references: MetaCyc ARYL-ALDEHYDE-OXIDASE-RXN; KEGG R01489
Comment: Published in: "Production of an aromatic aldehyde oxidase by Streptomyces viridosporus." Crawford, D.L., Sutherland, J.B., Pometto, A.L., III, Miller, J.M. (1982). Arch. Microbiol. 131:351-355.
Specific form of: an aldehyde + O2 + H2O = a carboxylate + H2O2 + H(+) (RHEA:16829)
General form of 7 reaction(s):
- pyridoxal + O2 + H2O = 4-pyridoxate + H2O2 + H(+) (RHEA:23724)
- benzaldehyde + O2 + H2O = benzoate + H2O2 + H(+) (RHEA:58960)
- 1-naphthaldehyde + O2 + H2O = 1-naphthoate + H2O2 + H(+) (RHEA:58968)
- vanillin + O2 + H2O = vanillate + H2O2 + H(+) (RHEA:58972)
- (E)-cinnamaldehyde + O2 + H2O = (E)-cinnamate + H2O2 + H(+) (RHEA:58992)
- indole-3-carbaldehyde + O2 + H2O = indole-3-carboxylate + H2O2 + H(+) (RHEA:58996)
- salicylaldehyde + O2 + H2O = salicylate + H2O2 + H(+) (RHEA:59008)

Enzymes curated in Swiss-Prot (9 proteins, 7 organisms):
- Homo sapiens (Human): AOX1, Aldehyde oxidase (Q06278; physiological direction left-to-right; experimental; PMID:14709625, PMID:22279051, PMID:26842593)
- Mus musculus (Mouse): Aox3, Aldehyde oxidase 3 (G3X982; physiological direction left-to-right; experimental; PMID:11562361, PMID:18981221, PMID:21705476, PMID:23019336); Aox1, Aldehyde oxidase 1 (O54754; physiological direction left-to-right; experimental; PMID:19401776, PMID:23462233, PMID:4256441)
- Bos taurus (Bovine): AOX1, Aldehyde oxidase 1 (P48034; physiological direction left-to-right; by similarity)
- Cavia porcellus (Guinea pig): AOX1, Aldehyde oxidase 1 (H9TB17; physiological direction left-to-right; by similarity)
- Macaca fascicularis (Crab-eating macaque) (Cynomolgus monkey): AOX1, Aldehyde oxidase 1 (Q5FB27; physiological direction left-to-right; by similarity)
- Oryctolagus cuniculus (Rabbit): AOX1, Aldehyde oxidase 1 (P80456; physiological direction left-to-right; by similarity)
- Rattus norvegicus (Rat): Aox3, Aldehyde oxidase 3 (Q5QE80; physiological direction left-to-right; by similarity); Aox1, Aldehyde oxidase 1 (Q9Z0U5; physiological direction left-to-right; by similarity)
